Organism: Burkholderia mallei (strain SAVP1)

Sub-pathway: dUMP from dCTP (dUTP route)
Step 1 of 2: dCTP deaminase, gene dcd (BMASAVP1_A2299), UniProt A1V5V5, EC 3.5.4.13
  dCTP + H2O + H(+) = dUTP + NH4(+) [RHEA:22680]
  Function: Catalyzes the deamination of dCTP to dUTP.
  Evidence for the pathway: by sequence model
Step 2 of 2: Deoxyuridine 5'-triphosphate nucleotidohydrolase, gene dut (BMASAVP1_A2661), UniProt A1V6V5, EC 3.6.1.23
  dUTP + H2O = dUMP + diphosphate + H(+) [RHEA:10248]
  Cofactors: Mg(2+)
  Function: This enzyme is involved in nucleotide metabolism: it produces dUMP, the immediate precursor of thymidine nucleotides and it decreases the intracellular concentration of dUTP so that uracil cannot be incorporated into DNA.
  Evidence for the pathway: by sequence model

Pathway: dUMP biosynthesis (pyrimidine metabolism) in Burkholderia mallei (strain SAVP1).
